Vitamin B6 metabolism in Arabidopsis thaliana
Subsystem of Published model iRS1597, a genome-scale metabolic model of Arabidopsis thaliana. It holds 5 reactions and 4 genes.
The model file names no subsystems; reactions are grouped by the subsystem or pathway that their identifiers have in BiGG, VMH, KEGG or MetaCyc, so a group may be only a fragment of its pathway.

1. ATP:pyridoxal 5'-phosphotransferase
   ADP + Pyridoxal phosphate + 2 H+ => ATP + Pyridoxal  (cytoplasm)
   Genes: SOS4 [AT5G37850]

2. ATP:pyridoxine 5'-phosphotransferase
   ADP + 2 H+ + Pyridoxine phosphate => ATP + Pyridoxine  (cytoplasm)
   Genes: SOS4 [AT5G37850]

3. ATP:pyridoxal 5'-phosphotransferase
   ADP + 2 H+ + Pyridoxamine phosphate => ATP + Pyridoxamine  (cytoplasm)
   Genes: SOS4 [AT5G37850]

4. O-Phospho-4-hydroxy-L-threonine:2-oxoglutarate aminotransferase
   L-Glutamate + 2-Oxo-3-hydroxy-4-phosphobutanoate <=> 2-Oxoglutarate + O-Phospho-4-hydroxy-L-threonine  (cytoplasm)
   Genes: AT2G17630

5. O-Phospho-4-hydroxy-L-threonine phospho-lyase (adding water)
   H2O + O-Phospho-4-hydroxy-L-threonine => Orthophosphate + 4-Hydroxy-L-threonine  (cytoplasm)
   Genes: AT1G72810 or MTO2 [AT4G29840]

Genes: SOS4, AT2G17630, AT1G72810, MTO2